Transcription factor: Smad9 (SMAD family member 9)
Species: Mus musculus
Database: TRRUST v2
Content: regulatory links found by sentence-based text mining and checked by hand

Activated targets (1):
- Bmpr1b (bone morphogenetic protein receptor, type 1B): PMID 10814522

Targets, direction not stated (1):
- Id2 (inhibitor of DNA binding 2): PMID 22421219
